Pathway figure: Metabolic network of xylose and maltose catabolism
Paper: The intra- and extracellular proteome of Aspergillus niger growing on defined medium with xylose or maltose as carbon substrate. Xin Lu, et al. Microb Cell Fact. 2010;9:23-23. PMC2874515, F2

Caption: Metabolic network of xylose and maltose catabolism. Simplified scheme of the extra- and intracellular pathways involved in xylose and maltose catabolism in A. niger []. The reaction numbers correspond to reactions listed in Additional file . Proteins identified from 2-D gels (indicated by gray background) include enzymes from the glycolytic pathway: 4 (fructose-bis-phosphate aldolase, An02g07470); 5 (triose phosphate isomerase, An14g04920); 6 (glyceraldehde-3-phosphate dehydrogenase, An16g01830); 7 (phosphoglycerate kinase, An08g02260); 9 (enolase, An18g06250); 11 (pyruvate dehydrogenase complex: pyruvate dehydrogenase E1, An07g09530, dihydrolipoamide dehydrogenase E3, An07g06840); TCA cycle enzymes: 13 (aconitase, An08g10530); 15 (α-ketoglutarate dehydrogenas complex: dihydrolipoamide dehydrogenase E3, An07g06840); 18 m (fumarase, An12g07850); 19 m (malate dehydrogenase, An07g02160, An15g00070); enzymes from the pentose phosphate pathway: 24 (ribose-5-phosphate isomerase, An02g02930); 26 (transaldolase, An07g03850); enzymes from the malate-aspartate shuttle: 52 m (aspartate aminotransferase, An04g06380); enzymes involved in anaerobic redox balancing: 17c (cytoplasmic fumarate reductase, An06g00990); enzymes involved in polyol metabolism: 30 (sorbitol dehydrogenase, An01g03480); acetate formation (acetyl-CoA hydrolase, An16g07110); xylose breakdown: 48 (xylose reductase, An01g03740); and the enzymes involved in the extracellular maltose and glucose breakdown: 28 (glucoamylase An03g06550; α-amylase, An11g03340), 39 (glucose oxidase, An01g14740) and 40 (catalase, An01g01550).
